Pyrimidine 5'-nucleotidase
Organism: Homo sapiens
Source: UniProt family, family

Members (2):
- NT5C3A, NT5C3B